The temperature‐responsive Ru‐GOx‐PNN nanozyme system for enhancing mPTT
PMC13042585
